MNXR172475: mycothione reductase

Reaction: Desmyoinositol mycothione + NHDPH = 2 Desmyoinositol mycothiol + NHDP
Not balanced or not checked.
Compounds:
- Desmyoinositol mycothione (MNXM1099937; sabiorkM:30502)
- NHDPH (MNXM163868; sabiorkM:20974), C21H26N7Na4O17P3, charge 0, SMILES N=C([O-])C1=CN([C@@H]2O[C@H](COP(=O)([O-])OP(=O)(O)OC[C@H]3O[C@@H](N4C=NC5=C(N)N=CN=C54)[C@H](OP(=O)([O-])[O-])[C@@H]3O)[C@@H](O)[C@H]2O)C=CC1.[Na+].[Na+].[Na+].[Na+]
- Desmyoinositol mycothiol (MNXM1099938; sabiorkM:30503)
- NHDP (MNXM163867; sabiorkM:20973)
EC numbers: 1.8.1.15 (mycothione reductase)

The same reaction in each source database:
- SABIO-RK 14639: H+ + NHDPH + Desmyoinositol mycothione = NHDP+ + 2 Desmyoinositol mycothiol
